Organism: Campylobacter jejuni subsp. jejuni serotype O:2 (strain ATCC 700819 / NCTC 11168)

Member: N,N'-diacetylbacillosaminyl-diphospho-undecaprenol alpha-1,3-N-acetylgalactosaminyltransferase, gene pglA (Cj1125c), UniProt Q0P9C9, EC 2.4.1.290
  N,N'-diacetyl-alpha-D-bacillosaminyl-tri-trans,hepta-cis-undecaprenyl diphosphate + UDP-N-acetyl-alpha-D-galactosamine = N-acetyl-alpha-D-galactosaminyl-(1->3)-N,N'-diacetyl-alpha-D-bacillosaminyl-tri-trans,hepta-cis-undecaprenyl diphosphate + UDP + H(+) [RHEA:34511] PMID:16186480
  Evidence for the pathway: experimental (PMID:16186480)
Member: Undecaprenyl-diphosphooligosaccharide--protein glycotransferase, gene pglB (Cj1126c), UniProt Q0P9C8, EC 2.4.99.19
  tritrans,heptacis-undecaprenyl diphosphooligosaccharide + [protein]-L-asparagine = tritrans,heptacis-undecaprenyl diphosphate + a glycoprotein with the oligosaccharide chain attached by N-beta-D-glycosyl linkage to protein L-asparagine. PMID:16356848
  Cofactors: Mg(2+), Mn(2+)
  Location: Cell inner membrane; Multi-pass membrane protein
  Evidence for the pathway: experimental (PMID:16356848)
Member: Undecaprenyl phosphate N,N'-diacetylbacillosamine 1-phosphate transferase, gene pglC (Cj1124c), UniProt Q0P9D0, EC 2.7.8.36
  tri-trans,hepta-cis-undecaprenyl phosphate + UDP-N,N'-diacetylbacillosamine = N,N'-diacetyl-alpha-D-bacillosaminyl-tri-trans,hepta-cis-undecaprenyl diphosphate + UMP [RHEA:34515] PMID:16618123
  Location: Membrane; Single-pass membrane protein
  Function: Glycosyl-1-phosphate transferase that mediates the first step in the biosynthesis of the undecaprenyl-linked heptasaccharide donor in the N-linked protein glycosylation pathway. Catalyzes the linking of uridine 5'-diphosphobacillosamine (UDP-Bac) to undecaprenyl phosphate to create the first membrane-associated intermediate undecaprenylpyrophosphate-linked Bac (Und-PP-Bac).
  Evidence for the pathway: experimental (PMID:16618123)
Member: UDP-N-acetylbacillosamine N-acetyltransferase, gene pglD (Cj1123c), UniProt Q0P9D1, EC 2.3.1.203
  UDP-N-acetylbacillosamine + acetyl-CoA = UDP-N,N'-diacetylbacillosamine + CoA + H(+) [RHEA:34159] PMID:17087520
  Function: Acetyltransferase that modifies the UDP-4-amino-sugar to form UDP-N,N'-diacetylbacillosamine in the N-linked protein glycosylation pathway.
  Evidence for the pathway: experimental (PMID:17087520)
Member: UDP-N-acetylbacillosamine transaminase, gene pglE (Cj1121c), UniProt Q0P9D3, EC 2.6.1.34
  UDP-N-acetylbacillosamine + 2-oxoglutarate = UDP-2-acetamido-2,6-dideoxy-alpha-D-xylo-hex-4-ulose + L-glutamate [RHEA:31663] PMID:16286454, PMID:16690622
  Cofactors: pyridoxal 5'-phosphate
Member: UDP-N-acetyl-alpha-D-glucosamine C6 dehydratase, gene pglF (Cj1120c), UniProt Q0P9D4, EC 4.2.1.135
  UDP-N-acetyl-alpha-D-glucosamine = UDP-2-acetamido-2,6-dideoxy-alpha-D-xylo-hex-4-ulose + H2O [RHEA:30823] PMID:16286454
  Cofactors: NADP(+)
  Location: Membrane; Multi-pass membrane protein
Member: GalNAc-alpha-(1->4)-GalNAc-alpha-(1->3)-diNAcBac-PP-undecaprenol alpha-1,4-N-acetyl-D-galactosaminyltransferase, gene pglH (Cj1129c), UniProt Q0P9C5, EC 2.4.1.292
  N-acetyl-alpha-D-galactosaminyl-(1->4)-N-acetyl-alpha-D-galactosaminyl-(1->3)-N,N'-diacetyl-alpha-D-bacillosaminyl-tri-trans,heptacis-undecaprenyl diphosphate + 3 UDP-N-acetyl-alpha-D-galactosamine = [alpha-D-GalNAc-(1->4)]4-alpha-D-GalNAc-(1->3)-alpha-D-diNAcBac-tri-trans,hepta-cis-undecaprenyl diphosphate + 3 UDP + 3 H(+) [RHEA:34519] PMID:16186480, PMID:19159314, PMID:29386647
  Location: Cell inner membrane; Peripheral membrane protein
  Evidence for the pathway: experimental (PMID:16186480)
Member: GalNAc(5)-diNAcBac-PP-undecaprenol beta-1,3-glucosyltransferase, gene pglI (Cj1128c), UniProt Q0P9C6, EC 2.4.1.293
  [alpha-D-GalNAc-(1->4)]4-alpha-D-GalNAc-(1->3)-alpha-D-diNAcBac-tri-trans,hepta-cis-undecaprenyl diphosphate + UDP-alpha-D-glucose = [alpha-D-GalNAc-(1->4)]2-[beta-D-Glc-(1->3)]-[alpha-D-GalNAc-(1->4)]2-alpha-D-GalNAc-(1->3)-alpha-D-diNAcBac-tri-trans,hepta-cis-undecaprenyl diphosphate + UDP + H(+) [RHEA:34523] PMID:16186480
  Location: Membrane; Single-pass membrane protein
  Evidence for the pathway: experimental (PMID:16186480)
Member: N-acetylgalactosamine-N,N'-diacetylbacillosaminyl-diphospho-undecaprenol 4-alpha-N-acetylgalactosaminyltransferase, gene pglJ (Cj1127c), UniProt Q0P9C7, EC 2.4.1.291
  N-acetyl-alpha-D-galactosaminyl-(1->3)-N,N'-diacetyl-alpha-D-bacillosaminyl-tri-trans,hepta-cis-undecaprenyl diphosphate + UDP-N-acetyl-alpha-D-galactosamine = N-acetyl-alpha-D-galactosaminyl-(1->4)-N-acetyl-alpha-D-galactosaminyl-(1->3)-N,N'-diacetyl-alpha-D-bacillosaminyl-tri-trans,heptacis-undecaprenyl diphosphate + UDP + H(+) [RHEA:34543] PMID:16186480
  Location: Cell inner membrane; Peripheral membrane protein
  Function: Adds a GalNAc residue on to the Und-PP-Bac2,4diNAc-GalNAc disaccharide in the N-linked protein glycosylation pathway. Transfers the third sugar in the heptasaccharide biosynthesis.
  Evidence for the pathway: experimental (PMID:16186480)
Member: Protein glycosylation K, gene pglK (Cj1130c), UniProt Q0P9C4, EC 7.5.2.5
  ATP + H2O + lipopolysaccharideSide 1 = ADP + phosphate + lipopolysaccharideSide 2. PMID:16498400, PMID:26266984
  Location: Cell inner membrane; Multi-pass membrane protein
  Function: Mediates the ATP-dependent translocation of the undecaprenylpyrophosphate-linked heptasaccharide intermediate across the cell membrane; this is an essential step during the N-linked protein glycosylation pathway. Transport across the membrane is effected via ATP-driven conformation changes. Most likely, only the polar and charged part of the glycolipid enter the substrate-binding cavity, and the lipid tail remains exposed to the membrane lipids during the transmembrane flipping process.
  Evidence for the pathway: experimental (PMID:16498400, PMID:26266984)

Pathway: protein glycosylation (protein modification) in Campylobacter jejuni subsp. jejuni serotype O:2 (strain ATCC 700819 / NCTC 11168).
